Pathway figure: Accelerated aging model in HIV infection
Paper: Early Immune Senescence in HIV Disease. Seema Desai, et al. Curr HIV/AIDS Rep. ;7(1):4-10. PMC3739442, F1
Possible Homo sapiens genes, matched automatically to the figure's text: CD4, ICE1, CD28
Possible Mus musculus genes, matched automatically to the figure's text: Cd4, Tcl1, Ice1, Cd28

Caption: Accelerated aging model in HIV infection. Viral replication results in release of virions (infectious and noninfectious HIV) into circulation. Residual ongoing replication continues to activate immune cells despite highly active antiretroviral therapy. Microbial translocation adds to the antigenic burden. Loss of thymic function alters T-cell homeostasis. Immune activation due to circulating antigen is the central event in the senescent pathway. Activated cells undergo clonal expansion in response to the persistent antigen, resulting in differentiation and accumulation of nonfunctional end stage senescent cells. Activated cells release inflammatory mediators, causing optimal and suboptimal inflammation associated with non–AIDS-defining co-morbidities and premature aging.
